mt-Tg (MGI:MGI:102486)
GO-CAM causal activity model. Organism: Mus musculus.

Annotated activities:
- mt-Tg acts causally upstream of or within translational elongation [author statement supported by traceable reference: PMID 7332926]
- mt-Tg has triplet codon-amino acid adaptor activity [sequence similarity: PMID 7332926]
Other statements:
- mt-Tg (located in mitochondrion) [author statement supported by traceable reference: PMID 7332926]